Organism: Homo sapiens
Source: UniProt keyword, keyword

Members (12):
- AXL, CEACAM5, CEACAM6, DNAJC27, ECT2, FAM3C, KIF20B, PRC1, RUFY3, SALL4, URI1, XBP1

Category: Oncogene